Organism: Homo sapiens
Source: DisGeNet, disease

Members (3):
BMPR1A, ENG, SMAD4

Category: JUVENILE POLYPOSIS OF STOMACH